# LuxR family transcriptional regulator, quorum-sensing system regulator RaiR
KEGG ortholog K25873
Symbol: raiR

[Pathways]
  Quorum sensing (map02024)
